Organism: Wolbachia sp. subsp. Brugia malayi (strain TRS)

Sub-pathway: protoheme from protoporphyrin-IX
Step 1 of 1: Ferrochelatase, gene hemH (Wbm0719), UniProt Q5GRR7, EC 4.98.1.1
  heme b + 2 H(+) = protoporphyrin IX + Fe(2+) [RHEA:22584]
  Location: Cytoplasm
  Function: Catalyzes the ferrous insertion into protoporphyrin IX.
  Evidence for the pathway: by sequence model

Pathway: protoheme biosynthesis (porphyrin-containing compound metabolism) in Wolbachia sp. subsp. Brugia malayi (strain TRS).
